Reaction: a ceramide + ATP = H(+) + ADP + a ceramide 1-phosphate
Mass and charge balanced.

The same reaction in each source database:
- MetaCyc: a ceramide + ATP => a ceramide 1-phosphate + ADP + H+

Names: ceramide kinase
EC numbers: 2.7.1.138 (ceramide kinase)
Source identifiers: MetaCyc CERAMIDE-KINASE-RXN
MetaNetX MNXR153171
